Primary Amine Oxidase of Escherichia coli Is a Metabolic Enzyme that Can Use a Human Leukocyte Molecule as a Substrate
Primary Amine Oxidase of Escherichia coli Is a Metabolic Enzyme that Can Use a Human Leukocyte Molecule as a Substrate. Heli Elovaara, et al. PLoS One. 2015;10(11):e0142367. PMC4640556, Fig 3

(A) The phenylethylamine metabolic pathway is down-regulated (green) in the ΔtynA strain when compared to the wt strain in M9-lactose-PEA medium. (B) The oxidation of propionate to pyruvate is up-regulated (red) in the ΔtynA strain. Pathways are depicted according to Brock et al. and Zeng et al. [,].

Candidate Homo sapiens genes, from OCR of the figure and alias matching: SCGB1D4, RING1, PLGLB1
